# Phosphatidylcholine + L-Serine <=> Phosphatidylserine + Choline
KEGG reaction R07377

## Equation
Phosphatidylcholine + L-Serine <=> Phosphatidylserine + Choline

## Compounds
- L-Serine (C00065, C3H7NO3)
- Choline (C00114, C5H14NO)
- Phosphatidylcholine (C00157, C10H18NO8PR2)
- Phosphatidylserine (C02737, C8H12NO10PR2)

## Substrate-product pairs
- L-Serine / Phosphatidylserine (RC00017)
- Choline / Phosphatidylcholine (RC00017)
- Phosphatidylcholine / Phosphatidylserine (RC02950)

## Pathways
- Glycerophospholipid metabolism (map00564)
- Metabolic pathways (map01100)

## Orthologs
- phosphatidylserine synthase 1 (PTDSS1, K08729): human PTDSS1
